EC 2.7.7.49: RNA-directed DNA polymerase (BRENDA) (part 4 of 10)
Reaction: a 2'-deoxyribonucleoside 5'-triphosphate + DNAn = diphosphate + DNAn+1
IC50 in Human immunodeficiency virus 1: 0.0048 mM for 3'-azido-2',3'-dideoxy-2-amino-6-N-allylaminopurine-beta-D-ribofuranosyl 5'-triphosphate (pH 7.5, 37°C, mutant M184V) [Herman 2012]; 0.0088 mM for 3'-azido-2',3'-dideoxy-2-amino-6-N-allylaminopurine-beta-D-ribofuranosyl 5'-triphosphate (pH 7.5, 37°C, mutant K65R) [Herman 2012]; 0.0091 mM for 3'-azido-2',3'-dideoxy-2-amino-6-chloropurine-beta-D-ribofuranosyl 5'-triphosphate (pH 7.5, 37°C, mutant K65R) [Herman 2012]; 0.0103 mM for 3'-azido-2',3'-dideoxy-2-amino-6-N-allylaminopurine-beta-D-ribofuranosyl 5'-triphosphate (pH 7.5, 37°C, mutant L74V) [Herman 2012]; 0.0118 mM for 3'-azido-2',3'-dideoxy-2-amino-6-chloropurine-beta-D-ribofuranosyl 5'-triphosphate (pH 7.5, 37°C, mutant L74V) [Herman 2012]; 0.0218 mM for 3'-azido-2',3'-dideoxy-2-amino-6-N-allylaminopurine-beta-D-ribofuranosyl 5'-triphosphate (pH 7.5, 37°C, mutant Q151M) [Herman 2012]; 0.0234 mM for 2-amino-3'-azido-2',3'-dideoxy-N,N-dimethyladenosine 5'-triphosphate (pH 7.5, 37°C, wild-type enzyme) [Herman 2012]; 0.0244 mM for 3'-azido-2',3'-dideoxy-2-amino-6-methoxypurine-beta-D-ribofuranosyl 5'-triphosphate (pH 7.5, 37°C, wild-type enzyme) [Herman 2012]; 0.0308 mM for 3'-azido-2',3'-dideoxy-2-amino-6-chloropurine-beta-D-ribofuranosyl 5'-triphosphate (pH 7.5, 37°C, mutant Q151M) [Herman 2012]; 0.0329 mM for 3'-azido-2',3'-dideoxy-2-amino-6-methoxypurine-beta-D-ribofuranosyl 5'-triphosphate (pH 7.5, 37°C, mutant M184V) [Herman 2012]; 0.05 mM for 2-amino-3'-azido-2',3'-dideoxy-N,N-dimethyladenosine 5'-triphosphate (pH 7.5, 37°C, mutant K65R) [Herman 2012]; 0.05 mM for 2-amino-3'-azido-2',3'-dideoxy-N,N-dimethyladenosine 5'-triphosphate (pH 7.5, 37°C, mutant L74V) [Herman 2012]; 0.05 mM for 2-amino-3'-azido-2',3'-dideoxy-N,N-dimethyladenosine 5'-triphosphate (pH 7.5, 37°C, mutant Q151M) [Herman 2012]; 0.078 mM for 3'-azido-2',3'-dideoxy-2-amino-6-methoxypurine-beta-D-ribofuranosyl 5'-triphosphate (pH 7.5, 37°C, mutant Q151M) [Herman 2012]; 0.08 mM for 3'-azido-2',3'-dideoxy-2-amino-6-methoxypurine-beta-D-ribofuranosyl 5'-triphosphate (pH 7.5, 37°C, mutant K65R) [Herman 2012]; 0.1 mM for 3'-azido-2',3'-dideoxy-2-amino-6-methoxypurine-beta-D-ribofuranosyl 5'-triphosphate (pH 7.5, 37°C, mutant L74V) [Herman 2012]; 0.0000026 mM for 4-[6-(4-methylpiperazin-1-yl)pyridin-3-yl]-1-(3-methoxypropyl)-8-(1-methyl-1H-pyrazol-4-yl)-2,5-dihydro-1H-indeno[1,2-d]pyrimidine (pH 7.8, 37°C) [Rajotte 2013]; 0.00001 mM for efavirenz (pH and temperature not specified in the publication) [Stanton 2016]
IC50 in Human immunodeficiency virus 1: 0.00016 mM for nevirapine (pH and temperature not specified in the publication) [Stanton 2016]; 0.00036 mM for 1-benzyl-4-(2,6-difluorophenyl)-7,7-dimethyl-5-oxo-5,6,7,8-tetrahydro-1H-pyrrolo[2,3-b]quinoline-3-carbonitrile (pH and temperature not specified in the publication) [Stanton 2016]; 0.00058 mM for 1-butyl-4-[2-fluoro-4-(trifluoromethyl)phenyl]-5-oxo-1,5-dihydroindeno[1,2-b]pyrrolo[3,2-e]pyridine-3-carbonitrile (pH and temperature not specified in the publication) [Stanton 2016]; 0.00073 mM for 1-benzyl-7,7-dimethyl-5-oxo-4-phenyl-5,6,7,8-tetrahydro-1H-pyrrolo[2,3-b]quinoline-3-carbonitrile (pH and temperature not specified in the publication) [Stanton 2016]; 0.0014 mM for 1-benzyl-7,7-dimethyl-4-(4-nitrophenyl)-5-oxo-5,6,7,8-tetrahydro-1H-pyrrolo[2,3-b]quinoline-3-carbonitrile (pH and temperature not specified in the publication) [Stanton 2016]; 0.0029 mM for 1-benzyl-4-(4-fluorophenyl)-7,7-dimethyl-5-oxo-5,6,7,8-tetrahydro-1H-pyrrolo[2,3-b]quinoline-3-carbonitrile (pH and temperature not specified in the publication) [Stanton 2016]; 0.0063 mM for 1-butyl-4-[2-fluoro-4-(trifluoromethyl)phenyl]-5-oxo-1,5-dihydroindeno[1,2-b]pyrrolo[3,2-e]pyridine-3-carbonitrile (pH and temperature not specified in the publication) [Stanton 2016]; 0.012 mM for 1-benzyl-7,7-dimethyl-5-oxo-5,6,7,8-tetrahydro-1H-pyrrolo[2,3-b]quinoline-3-carbonitrile (pH and temperature not specified in the publication) [Stanton 2016]; 0.014 mM for 1-tert-butyl-5-formyl-2,3-dihydro-1H-pyrrolo[2,3-b]pyridine-3-carbonitrile (pH and temperature not specified in the publication) [Stanton 2016]; 0.015 mM for 2-acetyl-4-[4-(dimethylamino)phenyl]indeno[1,2-b]pyrrolo[3,2-e]pyridin-5(1H)-one (pH and temperature not specified in the publication) [Stanton 2016]; 0.026 mM for 1-benzyl-4-(2,6-dimethylphenyl)-7,7-dimethyl-5-oxo-5,6,7,8-tetrahydro-1H-pyrrolo[2,3-b]quinoline-3-carbonitrile (pH and temperature not specified in the publication) [Stanton 2016]; 0.058 mM for 1-benzyl-4-(3-chlorophenyl)-7,7-dimethyl-5-oxo-5,6,7,8-tetrahydro-1H-pyrrolo[2,3-b]quinoline-3-carbonitrile (pH and temperature not specified in the publication) [Stanton 2016]; 0.000051 mM for 4-[(4-[[4-(4-cyano-2,6-dimethylphenoxy)-5,6,7,8-tetrahydroquinazolin-2-yl]amino]piperidin-1-yl)methyl]benzamide (inhibition against wild-type enzyme, pH and temperature not specified in the publication) [Kang 2019]; 0.000051 mM for 4-[(4-[[4-(4-cyano-2,6-dimethylphenoxy)-5,7-dihydrofuro[3,4-d]pyrimidin-2-yl]amino]piperidin-1-yl)methyl]benzamide (inhibition against wild-type enzyme, pH and temperature not specified in the publication) [Kang 2019]
IC50 in Human immunodeficiency virus 1: 0.000056 mM for 3,5-dimethyl-4-[[2-([1-[(pyridin-4-yl)methyl]piperidin-4-yl]amino)-5,7-dihydrofuro[3,4-d]pyrimidin-4-yl]oxy]benzonitrile (inhibition against wild-type enzyme, pH and temperature not specified in the publication) [Kang 2019]; 0.000066 mM for 4-[(4-[[4-(4-cyano-2,6-dimethylphenoxy)-6,7-dihydrothieno[3,2-d]pyrimidin-2-yl]amino]piperidin-1-yl)methyl]benzamide (inhibition against wild-type enzyme, pH and temperature not specified in the publication) [Kang 2019]; 0.000072 mM for 3,5-dimethyl-4-[[2-([1-[(pyridin-4-yl)methyl]piperidin-4-yl]amino)-5,6,7,8-tetrahydroquinazolin-4-yl]oxy]benzonitrile (inhibition against wild-type enzyme, pH and temperature not specified in the publication) [Kang 2019]; 0.000073 mM for 4-[(4-[[4-(4-cyano-2,6-dimethylphenoxy)-6,7-dihydro-5H-cyclopenta[d]pyrimidin-2-yl]amino]piperidin-1-yl)methyl]benzamide (inhibition against wild-type enzyme, pH and temperature not specified in the publication) [Kang 2019]; 0.000074 mM for 3,5-dimethyl-4-[[2-([1-[(pyridin-4-yl)methyl]piperidin-4-yl]amino)-6,7-dihydro-5H-cyclopenta[d]pyrimidin-4-yl]oxy]benzonitrile (inhibition against wild-type enzyme, pH and temperature not specified in the publication) [Kang 2019]; 0.000074 mM for 4-[(4-[[4-(4-cyano-2,6-dimethylphenoxy)-6,7-dihydrothieno[3,2-d]pyrimidin-2-yl]amino]piperidin-1-yl)methyl]benzene-1-sulfonamide (inhibition against wild-type enzyme, pH and temperature not specified in the publication) [Kang 2019]; 0.000077 mM for 4-([2-[(1-[[4-(methanesulfonyl)phenyl]methyl]piperidin-4-yl)amino]-5,7-dihydrofuro[3,4-d]pyrimidin-4-yl]oxy)-3,5-dimethylbenzonitrile (inhibition against wild-type enzyme, pH and temperature not specified in the publication) [Kang 2019]; 0.000084 mM for 4-[(4-[[4-(4-cyano-2,6-dimethylphenoxy)-5,6,7,8-tetrahydroquinazolin-2-yl]amino]piperidin-1-yl)methyl]benzene-1-sulfonamide (inhibition against wild-type enzyme, pH and temperature not specified in the publication) [Kang 2019]; 0.000091 mM for 3-[(4-[[4-(4-cyano-2,6-dimethylphenoxy)-5,7-dihydrofuro[3,4-d]pyrimidin-2-yl]amino]piperidin-1-yl)methyl]benzamide (inhibition against wild-type enzyme, pH and temperature not specified in the publication) [Kang 2019]; 0.000091 mM for 4-([2-[(1-[[4-(methanesulfonyl)phenyl]methyl]-1,2,3,4-tetrahydropyridin-4-yl)amino]-5,7-dihydrothieno[3,4-d]pyrimidin-4-yl]oxy)-3,5-dimethylbenzonitrile (inhibition against wild-type enzyme, pH and temperature not specified in the publication) [Kang 2019]; 0.000091 mM for 4-[(4-[[4-(4-cyano-2,6-dimethylphenoxy)-6,7-dihydro-5H-cyclopenta[d]pyrimidin-2-yl]amino]piperidin-1-yl)methyl]benzene-1-sulfonamide (inhibition against wild-type enzyme, pH and temperature not specified in the publication) [Kang 2019]
IC50 in Human immunodeficiency virus 1: 0.000092 mM for 3,5-dimethyl-4-[[2-([1-[(4-nitrophenyl)methyl]piperidin-4-yl]amino)-5,7-dihydrofuro[3,4-d]pyrimidin-4-yl]oxy]benzonitrile (inhibition against wild-type enzyme, pH and temperature not specified in the publication) [Kang 2019]; 0.000094 mM for 3,5-dimethyl-4-[[2-([1-[(4-nitrophenyl)methyl]piperidin-4-yl]amino)-7,8-dihydro-6H-thiopyrano[3,2-d]pyrimidin-4-yl]oxy]benzonitrile (inhibition against wild-type enzyme, pH and temperature not specified in the publication) [Kang 2019]; 0.000094 mM for 3-[(4-[[4-(4-cyano-2,6-dimethylphenoxy)-6,7-dihydrothieno[3,2-d]pyrimidin-2-yl]amino]piperidin-1-yl)methyl]benzamide (inhibition against wild-type enzyme, pH and temperature not specified in the publication) [Kang 2019]; 0.0000989 mM for 4-([2-[(1-[[4-(methanesulfonyl)phenyl]methyl]piperidin-4-yl)amino]-5,6,7,8-tetrahydroquinazolin-4-yl]oxy)-3,5-dimethylbenzonitrile (inhibition against wild-type enzyme, pH and temperature not specified in the publication) [Kang 2019]; 0.000101 mM for 3-[(4-[[4-(4-cyano-2,6-dimethylphenoxy)-5,6,7,8-tetrahydroquinazolin-2-yl]amino]piperidin-1-yl)methyl]benzamide (inhibition against wild-type enzyme, pH and temperature not specified in the publication) [Kang 2019]; 0.000109 mM for 4-[(4-[[4-(4-cyano-2,6-dimethylphenoxy)-5,7-dihydrofuro[3,4-d]pyrimidin-2-yl]amino]piperidin-1-yl)methyl]benzene-1-sulfonamide (inhibition against wild-type enzyme, pH and temperature not specified in the publication) [Kang 2019]; 0.000112 mM for 3,5-dimethyl-4-[[2-([1-[(pyridin-4-yl)methyl]piperidin-4-yl]amino)-6,7-dihydrothieno[3,2-d]pyrimidin-4-yl]oxy]benzonitrile (inhibition against wild-type enzyme, pH and temperature not specified in the publication) [Kang 2019]; 0.000115 mM for 4-[[2-([1-[(4-aminophenyl)methyl]piperidin-4-yl]amino)-5,7-dihydrothieno[3,4-d]pyrimidin-4-yl]oxy]-3,5-dimethylbenzonitrile (inhibition against wild-type enzyme, pH and temperature not specified in the publication) [Kang 2019]; 0.000129 mM for 3,5-dimethyl-4-[[2-([1-[(4-nitrophenyl)methyl]-1,2,3,4-tetrahydropyridin-4-yl]amino)-5,7-dihydrothieno[3,4-d]pyrimidin-4-yl]oxy]benzonitrile (inhibition against wild-type enzyme, pH and temperature not specified in the publication) [Kang 2019]; 0.00013 mM for 4-([2-[(1-[[4-(methanesulfonyl)phenyl]methyl]piperidin-4-yl)amino]-6,7-dihydrothieno[3,2-d]pyrimidin-4-yl]oxy)-3,5-dimethylbenzonitrile (inhibition against wild-type enzyme, pH and temperature not specified in the publication) [Kang 2019]
IC50 in Human immunodeficiency virus 1: 0.00014 mM for N-[4-[(4-[[4-(4-cyano-2,6-dimethylphenoxy)thieno[3,2-d]pyrimidin-2-yl]amino]piperidin-1-yl)methyl]phenyl]methanesulfonamide (inhibition against wild-type enzyme, pH and temperature not specified in the publication) [Kang 2019]; 0.000157 mM for 4-([2-[(1-[[4-(methanesulfonyl)phenyl]methyl]piperidin-4-yl)amino]-6,7-dihydro-5H-cyclopenta[d]pyrimidin-4-yl]oxy)-3,5-dimethylbenzonitrile (inhibition against wild-type enzyme, pH and temperature not specified in the publication) [Kang 2019]; 0.000175 mM for 3,5-dimethyl-4-[[2-([1-[(4-nitrophenyl)methyl]piperidin-4-yl]amino)-6,7-dihydrothieno[3,2-d]pyrimidin-4-yl]oxy]benzonitrile (inhibition against wild-type enzyme, pH and temperature not specified in the publication) [Kang 2019]; 0.000241 mM for 3,5-dimethyl-4-[[2-([1-[(4-nitrophenyl)methyl]piperidin-4-yl]amino)-6,7-dihydro-5H-cyclopenta[d]pyrimidin-4-yl]oxy]benzonitrile (inhibition against wild-type enzyme, pH and temperature not specified in the publication) [Kang 2019]; 0.000241 mM for 3-[(4-[[4-(4-cyano-2,6-dimethylphenoxy)-6,7-dihydro-5H-cyclopenta[d]pyrimidin-2-yl]amino]piperidin-1-yl)methyl]benzamide (inhibition against wild-type enzyme, pH and temperature not specified in the publication) [Kang 2019]; 0.00041 mM for 4-[(4-[[4-(4-cyano-2,6-dimethylphenoxy)-5,7-dihydrothieno[3,4-d]pyrimidin-2-yl]amino]piperidin-1-yl)methyl]benzene-1-sulfonamide (inhibition against wild-type enzyme, pH and temperature not specified in the publication) [Kang 2019]
KM in Human immunodeficiency virus 1: 0.004 mM for dTTP (pH 8.0, 37°C, reaction with poly(rA)*oligo(dT)20, enzyme from group O) [Quinones-Mateu 1997]; 0.0067 mM for dTTP (pH 8.0, 37°C, reaction with poly(rA)*oligo(dT)20, enzyme from group M) [Quinones-Mateu 1997]; 0.00002 mM for dCTP [Choi 2004]; 0.25 mM for dTTP [Choi 2004]; 0.85 mM for dATP [Choi 2004]; 0.0014 mM for dCTP (wild-type enzyme) [Klarmann 2007]; 0.00217 mM for 2',3'-dideoxy-CTP (wild-type enzyme) [Klarmann 2007]; 0.00273 mM for dCTP (wild-type enzyme) [Klarmann 2007]; 0.003 mM for 2',3'-dideoxy-CTP (mutant enzyme Y115aminomethyl-Phe) [Klarmann 2007]; 0.00358 mM for 2',3'-dideoxy-CTP (mutant enzyme Y1152-naphthyl-Tyr) [Klarmann 2007]; 0.00682 mM for dCTP (mutant enzyme Y115aminomethyl-Phe) [Klarmann 2007]; 0.01123 mM for (-)-beta-2',3'-dideoxy-3'-thiacytidine triphosphate (wild-type enzyme) [Klarmann 2007]; 0.0156 mM for (-)-beta-2',3'-dideoxy-3'-thiacytidine triphosphate (mutant enzyme Y1152-naphthyl-Tyr) [Klarmann 2007]; 0.0275 mM for (-)-beta-2',3'-dideoxy-3'-thiacytidine triphosphate (mutant enzyme Y115aminomethyl-Phe) [Klarmann 2007]; Michaelis-Menten kinetics, overview [Konishi 2013]; 0.0013 mM for DNAn (pH 8.3, 25°C, recombinant enzyme, HIV-1 O RT) [Konishi 2013]; 0.0014 mM for DNAn (pH 8.3, 25°C, recombinant enzyme, HIV-1 M RT) [Konishi 2013]; 0.02 mM for dTTP (pH 8.3, 25°C, recombinant enzyme, HIV-1 M RT) [Konishi 2013]; 0.03 mM for dTTP (pH 8.3, 25°C, recombinant enzyme, HIV-1 O RT) [Konishi 2013]; pre-steady state kinetic analysis of 2-deoxyadenosine 5-triphosphate compounds with wild-type and mutant K65R enzymes, overview [Kim 2012]; 0.0047 mM for N-cyclobutyladenosine-phosphonyl diphosphate (pH and temperature not specified in the publication, wild-type enzyme) [Kim 2012]; 0.0066 mM for tenofovir diphosphate (pH and temperature not specified in the publication, wild-type enzyme) [Kim 2012]; 0.0291 mM for dATP (pH and temperature not specified in the publication, wild-type enzyme) [Kim 2012]; steady-state kinetic analysis of HIV-1 RT rNTP incorporation [Kennedy 2010]; 0.0087 mM for dATP (pH and temperature not specified in the publication) [Kennedy 2010]; 0.059 mM for dGTP (pH and temperature not specified in the publication) [Kennedy 2010]; 0.155 mM for dCTP (pH and temperature not specified in the publication) [Kennedy 2010]; dissociation/association rate constants and equilibrium dissociation constants for the three dimeric enzyme forms and their nucleic acid substrates [Marko 2013]
KM in Human immunodeficiency virus 1: pre-steady-state incorporation of 6-modified 3'-azido-ddGTP nucleotides by HIV-1 RT, steady-state kinetics, overview [Herman 2012]; 0.00017 mM for dGTP (pH 7.5, 37°C, wild-type enzyme) [Herman 2012]; 0.00029 mM for 3'-azido-2',3'-dideoxy-2,6-diaminopurine-beta-D-ribofuranosyl 5'-triphosphate (pH 7.5, 37°C, wild-type enzyme) [Herman 2012]; 0.00032 mM for 3'-azido-2',3'-dideoxyadenosine triphosphate (pH 7.5, 37°C, wild-type enzyme) [Herman 2012]; 0.00033 mM for dATP (pH 7.5, 37°C, wild-type enzyme) [Herman 2012]; 0.00092 mM for 3'-azido-2',3'-dideoxy-2-amino-6-chloropurine-beta-D-ribofuranosyl 5'-triphosphate (pH 7.5, 37°C, wild-type enzyme) [Herman 2012]; 0.0018 mM for 3'-azido-2',3'-dideoxy-2-amino-6-chloropurine-beta-D-ribofuranosyl 5'-triphosphate (pH 7.5, 37°C, wild-type enzyme) [Herman 2012]; 0.0048 mM for 3'-azido-2',3'-dideoxy-2-amino-6-N-allylaminopurine-beta-D-ribofuranosyl 5'-triphosphate (pH 7.5, 37°C, wild-type enzyme) [Herman 2012]; 0.012 mM for 3'-azido-2',3'-dideoxy-2-amino-6-methoxypurine-beta-D-ribofuranosyl 5'-triphosphate (pH 7.5, 37°C, wild-type enzyme) [Herman 2012]; 0.0163 mM for 3'-azido-2',3'-dideoxy-2-amino-6-methoxypurine-beta-D-ribofuranosyl 5'-triphosphate (pH 7.5, 37°C, wild-type enzyme) [Herman 2012]; 0.034 mM for 3'-azido-2',3'-dideoxy-2,6-diaminopurine-beta-D-ribofuranosyl 5'-triphosphate (pH 7.5, 37°C, wild-type enzyme) [Herman 2012]; kinetics of binding of TTP and dATP to the enzyme-DNA complex, the kinetics of mismatch dATP binding are complexoverview [Kirmizialtin 2012]; presteady-state kinetic analysis of reverse transcriptases from lentiviruses coding and noncoding for encoded accessory protein Vpx. At all three sites of the template tested, the two reverse transcriptases of the Vpx noncoding viruses (HIV-1) display higher kpol values than the reverse transcriptases of the Vpx coding HIV-2 and African green monkey SIV, whereas there is no significant difference in the Kd values of these two groups of reverse transcriptases. When employing viral RNA templates that induce reverse transcriptases pausing by their secondary structures, the HIV-1 reverse transcriptases show more efficient DNA synthesis through pause sites than the HIV-2/SIV reverse transcriptases [Lenzi 2015]; 0.00082 mM for dATP (pH 8.0, 37°C, DNA template) [De Wit 2019]; 0.00133 mM for dATP (pH 8.0, 37°C, RNA template) [De Wit 2019]; 0.0016 mM for ((2R,3S,5R)-5-(2-amino-6-(prop-2-yn-1-ylamino)-9H-purin-9-yl)-3-hydroxytetrahydrofuran-2-yl)methyl tetrahydrogen triphosphate (pH 8.0, 37°C, DNA template) [De Wit 2019]
KM in Human immunodeficiency virus 1: 0.00202 mM for ((2R,3S,5R)-5-(2-amino-6-(prop-2-yn-1-ylamino)-9H-purin-9-yl)-3-hydroxytetrahydrofuran-2-yl)methyl tetrahydrogen triphosphate (pH 8.0, 37°C, RNA template) [De Wit 2019]; 0.00317 mM for ((2R,3S,5R)-3-hydroxy-5-(6-(prop-2-yn-1-ylamino)-9H-purin-9-yl)tetrahydrofuran-2-yl)methyl tetrahydrogen triphosphate (pH 8.0, 37°C, DNA template) [De Wit 2019]; 0.00324 mM for ((2R,3S,5R)-3-hydroxy-5-(6-(prop-2-yn-1-ylamino)-9H-purin-9-yl)tetrahydrofuran-2-yl)methyl tetrahydrogen triphosphate (pH 8.0, 37°C, RNA template) [De Wit 2019]; 0.00389 mM for ((2R,3S,5R)-5-(2-amino-6-(prop-2-yn-1-yloxy)-9H-purin-9-yl)-3-hydroxytetrahydrofuran-2-yl)methyl tetrahydrogen triphosphate (pH 8.0, 37°C, DNA template) [De Wit 2019]; 0.00822 mM for ((2R,3S,5R)-5-(2-amino-6-(prop-2-yn-1-yloxy)-9H-purin-9-yl)-3-hydroxytetrahydrofuran-2-yl)methyl tetrahydrogen triphosphate (pH 8.0, 37°C, RNA template) [De Wit 2019]; 0.01365 mM for ((2R,3S,5R)-5-(6-amino-8-(prop-2-yn-1-ylamino)-9H-purin-9-yl)-3-hydroxytetrahydrofuran-2-yl)methyl tetrahydrogen triphosphate (pH 8.0, 37°C, RNA template) [De Wit 2019]
kcat in Human immunodeficiency virus 1: 0.29 s-1 for dTTP (pH 8.0, 37°C, reaction with poly(rA)*oligo(dT)20, enzyme from group O) [Quinones-Mateu 1997]; 0.47 s-1 for dTTP (pH 8.0, 37°C, reaction with poly(rA)*oligo(dT)20, enzyme from group M) [Quinones-Mateu 1997]; 0.042 s-1 for (-)-beta-2',3'-dideoxy-3'-thiacytidine triphosphate (mutant enzyme Y1152-naphthyl-Tyr) [Klarmann 2007]; 0.042 s-1 for (-)-beta-2',3'-dideoxy-3'-thiacytidine triphosphat (mutant enzyme Y1152-naphthyl-Tyr) [Klarmann 2007]; 0.077 s-1 for 2',3'-dideoxy-CTP (mutant enzyme Y1152-naphthyl-Tyr) [Klarmann 2007]; 0.15 s-1 for (-)-beta-2',3'-dideoxy-3'-thiacytidine triphosphate (wild-type enzyme) [Klarmann 2007]; 0.15 s-1 for (-)-beta-2',3'-dideoxy-3'-thiacytidine triphosphat (wild-type enzyme) [Klarmann 2007]; 0.16 s-1 for (-)-beta-2',3'-dideoxy-3'-thiacytidine triphosphate (mutant enzyme Y115aminomethyl-Phe) [Klarmann 2007]; 0.16 s-1 for (-)-beta-2',3'-dideoxy-3'-thiacytidine triphosphat (mutant enzyme Y115aminomethyl-Phe) [Klarmann 2007]; 0.49 s-1 for 2',3'-dideoxy-CTP (mutant enzyme Y115aminomethyl-Phe) [Klarmann 2007]; 0.67 s-1 for 2',3'-dideoxy-CTP (wild-type enzyme) [Klarmann 2007]; 0.76 s-1 for dCTP (mutant enzyme Y115aminomethyl-Phe) [Klarmann 2007]; 1.25 s-1 for dCTP (wild-type enzyme) [Klarmann 2007]; 1.64 s-1 for dCTP (wild-type enzyme) [Klarmann 2007]; 0.35 s-1 for dTTP (pH 8.3, 25°C, recombinant enzyme, HIV-1 M RT) [Konishi 2013]; 0.35 s-1 for DNAn (pH 8.3, 25°C, recombinant enzyme, HIV-1 M RT) [Konishi 2013]; 1.1 s-1 for dTTP (pH 8.3, 25°C, recombinant enzyme, HIV-1 O RT) [Konishi 2013]; 1.1 s-1 for DNAn (pH 8.3, 25°C, recombinant enzyme, HIV-1 O RT) [Konishi 2013]; 0.07 s-1 for N-cyclobutyladenosine-phosphonyl diphosphate (pH and temperature not specified in the publication, wild-type enzyme) [Kim 2012]; 0.15 s-1 for tenofovir diphosphate (pH and temperature not specified in the publication, wild-type enzyme) [Kim 2012]; 0.4 s-1 for dATP (pH and temperature not specified in the publication, wild-type enzyme) [Kim 2012]; 0.000083 s-1 for dCTP (pH and temperature not specified in the publication) [Kennedy 2010]; 0.00075 s-1 for dATP (pH and temperature not specified in the publication) [Kennedy 2010]; 0.00088 s-1 for dGTP (pH and temperature not specified in the publication) [Kennedy 2010]; 0.16 s-1 for 3'-azido-2',3'-dideoxy-2,6-diaminopurine-beta-D-ribofuranosyl 5'-triphosphate (pH 7.5, 37°C, wild-type enzyme) [Herman 2012]; 0.22 s-1 for 3'-azido-2',3'-dideoxy-2-amino-6-methoxypurine-beta-D-ribofuranosyl 5'-triphosphate (pH 7.5, 37°C, wild-type enzyme) [Herman 2012]
kcat in Human immunodeficiency virus 1: 0.37 s-1 for 3'-azido-2',3'-dideoxy-2-amino-6-chloropurine-beta-D-ribofuranosyl 5'-triphosphate (pH 7.5, 37°C, wild-type enzyme) [Herman 2012]; 2.1 s-1 for 3'-azido-2',3'-dideoxy-2-amino-6-N-allylaminopurine-beta-D-ribofuranosyl 5'-triphosphate (pH 7.5, 37°C, wild-type enzyme) [Herman 2012]; 2.7 s-1 for 3'-azido-2',3'-dideoxy-2-amino-6-chloropurine-beta-D-ribofuranosyl 5'-triphosphate (pH 7.5, 37°C, wild-type enzyme) [Herman 2012]; 2.8 s-1 for 3'-azido-2',3'-dideoxy-2-amino-6-methoxypurine-beta-D-ribofuranosyl 5'-triphosphate (pH 7.5, 37°C, wild-type enzyme) [Herman 2012]; 14 s-1 for 3'-azido-2',3'-dideoxy-2,6-diaminopurine-beta-D-ribofuranosyl 5'-triphosphate (pH 7.5, 37°C, wild-type enzyme) [Herman 2012]; 14 s-1 for 3'-azido-2',3'-dideoxyadenosine triphosphate (pH 7.5, 37°C, wild-type enzyme) [Herman 2012]; 17 s-1 for dATP (pH 7.5, 37°C, wild-type enzyme) [Herman 2012]; 17.3 s-1 for dGTP (pH 7.5, 37°C, wild-type enzyme) [Herman 2012]; 0.0195 s-1 for ((2R,3S,5R)-5-(6-amino-8-(prop-2-yn-1-ylamino)-9H-purin-9-yl)-3-hydroxytetrahydrofuran-2-yl)methyl tetrahydrogen triphosphate (pH 8.0, 37°C, RNA template) [De Wit 2019]; 0.028 s-1 for ((2R,3S,5R)-5-(2-amino-6-(prop-2-yn-1-yloxy)-9H-purin-9-yl)-3-hydroxytetrahydrofuran-2-yl)methyl tetrahydrogen triphosphate (pH 8.0, 37°C, DNA template) [De Wit 2019]; 0.0295 s-1 for ((2R,3S,5R)-3-hydroxy-5-(6-(prop-2-yn-1-ylamino)-9H-purin-9-yl)tetrahydrofuran-2-yl)methyl tetrahydrogen triphosphate (pH 8.0, 37°C, DNA template) [De Wit 2019]; 0.03 s-1 for dATP (pH 8.0, 37°C, DNA template) [De Wit 2019]; 0.032 s-1 for ((2R,3S,5R)-5-(2-amino-6-(prop-2-yn-1-ylamino)-9H-purin-9-yl)-3-hydroxytetrahydrofuran-2-yl)methyl tetrahydrogen triphosphate (pH 8.0, 37°C, DNA template) [De Wit 2019]; 0.042 s-1 for ((2R,3S,5R)-5-(2-amino-6-(prop-2-yn-1-ylamino)-9H-purin-9-yl)-3-hydroxytetrahydrofuran-2-yl)methyl tetrahydrogen triphosphate (pH 8.0, 37°C, RNA template) [De Wit 2019]; 0.047 s-1 for ((2R,3S,5R)-3-hydroxy-5-(6-(prop-2-yn-1-ylamino)-9H-purin-9-yl)tetrahydrofuran-2-yl)methyl tetrahydrogen triphosphate (pH 8.0, 37°C, RNA template) [De Wit 2019]; 0.0545 s-1 for ((2R,3S,5R)-5-(2-amino-6-(prop-2-yn-1-yloxy)-9H-purin-9-yl)-3-hydroxytetrahydrofuran-2-yl)methyl tetrahydrogen triphosphate (pH 8.0, 37°C, RNA template) [De Wit 2019]; 0.067 s-1 for dATP (pH 8.0, 37°C, RNA template) [De Wit 2019]
kcat/KM in Human immunodeficiency virus 1: 5.15 mM-1 s-1 for dATP (pH and temperature not specified in the publication, wild-type enzyme) [Kim 2012]; 14.89 mM-1 s-1 for N-cyclobutyladenosine-phosphonyl diphosphate (pH and temperature not specified in the publication, wild-type enzyme) [Kim 2012]; 60.6 mM-1 s-1 for tenofovir diphosphate (pH and temperature not specified in the publication, wild-type enzyme) [Kim 2012]; 0.000005 mM-1 s-1 for 3'-azido-2',3'-dideoxy-2,6-diaminopurine-beta-D-ribofuranosyl 5'-triphosphate (pH 7.5, 37°C, wild-type enzyme) [Herman 2012]; 0.000013 mM-1 s-1 for 3'-azido-2',3'-dideoxy-2-amino-6-methoxypurine-beta-D-ribofuranosyl 5'-triphosphate (pH 7.5, 37°C, wild-type enzyme) [Herman 2012]; 0.00023 mM-1 s-1 for 3'-azido-2',3'-dideoxy-2-amino-6-methoxypurine-beta-D-ribofuranosyl 5'-triphosphate (pH 7.5, 37°C, wild-type enzyme) [Herman 2012]; 0.000402 mM-1 s-1 for 3'-azido-2',3'-dideoxy-2-amino-6-chloropurine-beta-D-ribofuranosyl 5'-triphosphate (pH 7.5, 37°C, wild-type enzyme) [Herman 2012]; 0.00044 mM-1 s-1 for 3'-azido-2',3'-dideoxy-2-amino-6-N-allylaminopurine-beta-D-ribofuranosyl 5'-triphosphate (pH 7.5, 37°C, wild-type enzyme) [Herman 2012]; 0.00102 mM-1 s-1 for dGTP (pH 7.5, 37°C, wild-type enzyme) [Herman 2012]; 0.0015 mM-1 s-1 for 3'-azido-2',3'-dideoxy-2-amino-6-chloropurine-beta-D-ribofuranosyl 5'-triphosphate (pH 7.5, 37°C, wild-type enzyme) [Herman 2012]; 0.044 mM-1 s-1 for 3'-azido-2',3'-dideoxyadenosine triphosphate (pH 7.5, 37°C, wild-type enzyme) [Herman 2012]; 0.048 mM-1 s-1 for 3'-azido-2',3'-dideoxy-2,6-diaminopurine-beta-D-ribofuranosyl 5'-triphosphate (pH 7.5, 37°C, wild-type enzyme) [Herman 2012]; 0.052 mM-1 s-1 for dATP (pH 7.5, 37°C, wild-type enzyme) [Herman 2012]; 6.6 mM-1 s-1 for ((2R,3S,5R)-5-(2-amino-6-(prop-2-yn-1-yloxy)-9H-purin-9-yl)-3-hydroxytetrahydrofuran-2-yl)methyl tetrahydrogen triphosphate (pH 8.0, 37°C, RNA template) [De Wit 2019]; 7.2 mM-1 s-1 for ((2R,3S,5R)-5-(2-amino-6-(prop-2-yn-1-yloxy)-9H-purin-9-yl)-3-hydroxytetrahydrofuran-2-yl)methyl tetrahydrogen triphosphate (pH 8.0, 37°C, DNA template) [De Wit 2019]; 9.3 mM-1 s-1 for ((2R,3S,5R)-3-hydroxy-5-(6-(prop-2-yn-1-ylamino)-9H-purin-9-yl)tetrahydrofuran-2-yl)methyl tetrahydrogen triphosphate (pH 8.0, 37°C, DNA template) [De Wit 2019]; 14.3 mM-1 s-1 for ((2R,3S,5R)-5-(6-amino-8-(prop-2-yn-1-ylamino)-9H-purin-9-yl)-3-hydroxytetrahydrofuran-2-yl)methyl tetrahydrogen triphosphate (pH 8.0, 37°C, RNA template) [De Wit 2019]; 14.5 mM-1 s-1 for ((2R,3S,5R)-3-hydroxy-5-(6-(prop-2-yn-1-ylamino)-9H-purin-9-yl)tetrahydrofuran-2-yl)methyl tetrahydrogen triphosphate (pH 8.0, 37°C, RNA template) [De Wit 2019]
kcat/KM in Human immunodeficiency virus 1: 20 mM-1 s-1 for ((2R,3S,5R)-5-(2-amino-6-(prop-2-yn-1-ylamino)-9H-purin-9-yl)-3-hydroxytetrahydrofuran-2-yl)methyl tetrahydrogen triphosphate (pH 8.0, 37°C, DNA template) [De Wit 2019]; 20.7 mM-1 s-1 for ((2R,3S,5R)-5-(2-amino-6-(prop-2-yn-1-ylamino)-9H-purin-9-yl)-3-hydroxytetrahydrofuran-2-yl)methyl tetrahydrogen triphosphate (pH 8.0, 37°C, RNA template) [De Wit 2019]; 36.6 mM-1 s-1 for dATP (pH 8.0, 37°C, DNA template) [De Wit 2019]; 50.38 mM-1 s-1 for dATP (pH 8.0, 37°C, RNA template) [De Wit 2019]
Function in Human immunodeficiency virus 1: physiological function (HIV-1 reverse transcriptase has two associated activities, DNA polymerase and RNase H, both essential for viral replication) [Esposito 2011]; physiological function (HIV-1 reverse transcriptase plays an essential role in the life cycle of the virus) [Lu 2010]; the HIV-1 reverse transcriptase is stringent in the reaction parameters for clamp activity, such as the minimal complementarity length between the primer and functional template termini that sustains stable clamps, the effects of gaps between the two template strands on the clamp activity of the tested RTs, the effects of template end phosphorylations on the RT-associated clamp activities, and clamp activity with a long hairpin double-stranded primer comprising both the primer and the complementary non-functional template strands, overview. HIV-1 RT loses all apparent activity when tested with a single-nucleotide clamp substrate. The enzyme from HIV is not able to stabilize a single-nucleotide complementarity between the duplexed P/T2 [Oz-Gleenberg 2012]; while the biologically relevant form of RT is the p66-p51 heterodimer, two recombinant homodimer forms of RT, p66-p66 and p51-p51, are also catalytically active. The apparent binding affinity of p51-p51 for its DNA substrate is to a great extent time-dependent when compared to that of p66-p66 and p66-p51, and is more likely determined by the dimer dissociation into its constituent monomers rather than the intrinsic binding affinity of dimeric enzyme [Marko 2013]; physiological function (during viral replication, HIV-1 reverse transcriptase plays a pivotal role in converting genomic RNA into proviral DNA) [Marko 2013]; although p51 provides RT with essential structural and conformational stability, p66 is the catalytically active subunit and includes the N-terminal polymerase domain (residues 1-321) and C-terminal RNase H domain (residues 441-560), linked by a connection domain [Xu 2010]; active site structure, and structures of open, transition, and closed conformations along the enzyme reaction and specificity, molecular modeling, calculation, and molecular dynamics simulations, modeling of the p66 subunit of HIV-reverse transcriptase enzyme shown in open and closed conformations, overview [Kirmizialtin 2012]; physiological function (construction of an HIV-1 vector system to examine the target sequences required for virus recombination. A minimum homologous sequence length of 60 nt is sufficient to support HIV-1 recombination. 95% sequence identity with the wild-type is sufficient to maintain recombination efficiency, whereas lower sequence identities rapidly diminishes the efficiency. The mutations must be scattered evenly in the region, as biased concentration of the mutations dramatically reduce the recombination efficiency) [BRENDA reference 738778]
Function in Human immunodeficiency virus 1: drug target (4-((4-((4-(4-cyano-2,6-dimethylphenoxy)-5,7-dihydrofuro-[3,4-d]pyrimidin-2-yl)amino)piperidin-1-yl)methyl)benzamide is a promising anti-HIV-1 drug candidate with potent antiviral activities and desirable drug-like properties) [Kang 2019]
Post-translational modification in Human immunodeficiency virus 1: proteolytic modification (p66/p51 heterodimer formation through protease cleavage) [Xu 2010]

References:
[Quinones-Mateu 1997] Quinones-Mateu, M.E.; Soriano, V.; Domingo, E.; Menendez-Arias, L. Characterization of the reverse transcriptase of a human immunodeficiency virus type 1 group O isolate (1997), Virology, 236, 364-373.
[Choi 2004] Choi, J.Y.; Guengerich, F.P. Analysis of the effect of bulk at N2-alkylguanine DNA adducts on catalytic efficiency and fidelity of the processive DNA polymerases bacteriophage T7 exonuclease- and HIV-1 reverse transcriptase (2004), J. Biol. Chem., 279, 19217-19229.
[Klarmann 2007] Klarmann, G.J.; Eisenhauer, B.M.; Zhang, Y.; Gotte, M.; Pata, J.D.; Chatterjee, D.K.; Hecht, S.M.; Le Grice, S.F. Investigating the "steric gate" of human immunodeficiency virus type 1 (HIV-1) reverse transcriptase by targeted insertion of unnatural amino acids (2007), Biochemistry, 46, 2118-2126.
[Esposito 2011] Esposito, F.; Kharlamova, T.; Distinto, S.; Zinzula, L.; Cheng, Y.C.; Dutschman, G.; Floris, G.; Markt, P.; Corona, A.; Tramontano, E. Alizarine derivatives as new dual inhibitors of the HIV-1 reverse transcriptase-associated DNA polymerase and RNase H activities effective also on the RNase H activity of non-nucleoside resistant reverse transcriptases (2011), FEBS J., 278, 1444-1457.
[Lu 2010] Lu, M.; Ngo, W.; Mei, Y.; Munshi, V.; Burlein, C.; Loughran, M.; Williams, P.; Hazuda, D.; Miller, M.; Grobler, J.; Diamond, T.; Lai, M. Purification of untagged HIV-1 reverse transcriptase by affinity chromatography (2010), Protein Expr. Purif., 71, 231-239.
[Konishi 2013] Konishi, A.; Shinomura, M.; Yasukawa, K. Enzymatic characterization of human immunodeficiency virus type 1 reverse transcriptase for use in cDNA synthesis (2013), Appl. Biochem. Biotechnol., 169, 77-87.
[Kim 2012] Kim, J.; Wang, L.; Li, Y.; Becnel, K.D.; Frey, K.M.; Garforth, S.J.; Prasad, V.R.; Schinazi, R.F.; Liotta, D.C.; Anderson, K.S. Pre-steady state kinetic analysis of cyclobutyl derivatives of 2-deoxyadenosine 5-triphosphate as inhibitors of HIV-1 reverse transcriptase (2012), Bioorg. Med. Chem. Lett., 22, 4064-4067.
[Oz-Gleenberg 2012] Oz-Gleenberg, I.; Herzig, E.; Voronin, N.; Hizi, A. Substrate variations that affect the nucleic acid clamp activity of reverse transcriptases (2012), FEBS J., 279, 1894-1903.
[Kennedy 2010] Kennedy, E.M.; Gavegnano, C.; Nguyen, L.; Slater, R.; Lucas, A.; Fromentin, E.; Schinazi, R.F.; Kim, B. Ribonucleoside triphosphates as substrate of human immunodeficiency virus type 1 reverse transcriptase in human macrophages (2010), J. Biol. Chem., 285, 39380-39391.
[Marko 2013] Marko, R.A.; Liu, H.W.; Ablenas, C.J.; Ehteshami, M.; Goette, M.; Cosa, G. Binding kinetics and affinities of heterodimeric versus homodimeric HIV-1 reverse transcriptase on DNA-DNA substrates at the single-molecule level (2013), J. Phys. Chem. B, 117, 4560-4567.
[Herman 2012] Herman, B.D.; Schinazi, R.F.; Zhang, H.W.; Nettles, J.H.; Stanton, R.; Detorio, M.; Obikhod, A.; Pradere, U.; Coats, S.J.; Mellors, J.W.; Sluis-Cremer, N. Substrate mimicry: HIV-1 reverse transcriptase recognizes 6-modified-3'-azido-2',3'-dideoxyguanosine-5'-triphosphates as adenosine analogs (2012), Nucleic Acids Res., 40, 381-390.
[Xu 2010] Xu, H.T.; Quan, Y.; Asahchop, E.; Oliveira, M.; Moisi, D.; Wainberg, M.A. Comparative biochemical analysis of recombinant reverse transcriptase enzymes of HIV-1 subtype B and subtype C (2010), Retrovirology, 7, 80.
[Kirmizialtin 2012] Kirmizialtin, S.; Nguyen, V.; Johnson, K.; Elber, R. How conformational dynamics of DNA polymerase select correct substrates: experiments and simulations (2012), Structure, 20, 618-627.
[Rajotte 2013] Rajotte, D.; Tremblay, S.; Pelletier, A.; Salois, P.; Bourgon, L.; Coulombe, R.; Mason, S.; Lamorte, L.; Sturino, C.F.; Bethell, R. Identification and characterization of a novel HIV-1 nucleotide-competing reverse transcriptase inhibitor series (2013), Antimicrob. Agents Chemother., 57, 2712-2718.
[Lenzi 2015] Lenzi, G.M.; Domaoal, R.A.; Kim, D.H.; Schinazi, R.F.; Kim, B. Mechanistic and kinetic differences between reverse transcriptases of Vpx coding and non-coding lentiviruses (2015), J. Biol. Chem., 290, 30078-30086.
[BRENDA reference 738778] BRENDA reference 738778 
[Stanton 2016] Stanton, R.A.; Lu, X.; Detorio, M.; Montero, C.; Hammond, E.T.; Ehteshami, M.; Domaoal, R.A.; Nettles, J.H.; Feraud, M.; Schinazi, R.F. Discovery, characterization, and lead optimization of 7-azaindole non-nucleoside HIV-1 reverse transcriptase inhibitors (2016), Bioorg. Med. Chem. Lett., 26, 4101-4105 .
[De Wit 2019] De Wit, F.; Pillalamarri, S.R.; Sebastian-Martin, A.; Venkatesham, A.; Van Aerschot, A.; Debyser, Z. Design of reverse transcriptase-specific nucleosides to visualize early steps of HIV-1 replication by click labeling (2019), J. Biol. Chem., 294, 11863-11875 .
[Kang 2019] Kang, D.; Zhang, H.; Wang, Z.; Zhao, T.; Ginex, T.; Luque, F.J.; Yang, Y.; Wu, G.; Feng, D.; Wei, F.; Zhang, J.; De Clercq, E.; Pannecouque, C.; Chen, C.H.; Lee, K.H.; Murugan, N.A.; Steitz, T.A.; Zhan, P.; Liu, X. Identification of dihydrofuro[3,4-d]pyrimidine derivatives as novel HIV-1 non-nucleoside reverse transcriptase inhibitors with promising antiviral activities and desirable physicochemical properties (2019), J. Med. Chem., 62, 1484-1501 .